GTP-Rho-Rhpn1-Ropn1 complex
Mus musculus, CORUM

Functions: movement of cell or subcellular component
Purification: pull down
Reference: PMID 10591629

Subunits (3):
- Rhpn1 (rhophilin, Rho GTPase binding protein 1): Rhophilin-1 
- Ropn1 (ropporin, rhophilin associated protein 1): Ropporin-1
- Rhoa (ras homolog family member A): Putative uncharacterized protein
